Rasgrf2 (MGI:MGI:109137)
GO-CAM causal activity model. Organism: Mus musculus.

Annotated activities:
- Rasgrf2 acts causally upstream of or within long-term synaptic potentiation [genetic interaction: PMID 20661302]
- Rasgrf2 acts causally upstream of or within regulation of NMDA receptor activity [genetic interaction: PMID 15029245]